Changes in the main metabolic pathways of wheat root system in response to Act12 inoculation under drought stress
Integrative multi-omics analysis reveals the potential mechanism by which Streptomyces pactum Act12 enhances wheat root drought tolerance by coordinating phytohormones and metabolic pathways. Jinhui Zhang, et al. BMC Plant Biol. 2025;25(NA). PMC12107760, F9

Changes in the main metabolic pathways of wheat root system in response to Act12 inoculation under drought stress. A Glycolytic pathway. B TCA cycle. C Glycerophospholipid metabolic pathway. D Betaine synthesis pathway

Candidate Homo sapiens genes, from OCR of the figure and alias matching: DCK, PAH, PHOSPHO1
